A lipid-related gene of Macaca mulatta (LIPID MAPS Proteome Database).

Similarity: Belongs to the AB hydrolase superfamily. Lipase family.
GO function: hydrolase activity, acting on ester bonds (IEA)
GO process: lipid catabolic process (IEA)
Domains: Alpha/Beta hydrolase fold; Alpha/beta hydrolase fold-1; Lipase, eukaryotic; Partial AB-hydrolase lipase domain

Name of this entry: LIPN, lipase, family member N (Macaca mulatta).